CMP-3-deoxy-D-manno-octulosonate biosynthesis in Aromatoleum aromaticum (strain DSM 19018 / LMG 30748 / EbN1) (Azoarcus sp. (strain EbN1))

Class: Nucleotide-sugar biosynthesis

Sub-pathway: CMP-3-deoxy-D-manno-octulosonate from 3-deoxy-D-manno-octulosonate and CTP
Step 1 of 1: 3-deoxy-manno-octulosonate cytidylyltransferase, gene kdsB (AZOSEA28820), UniProt Q5P107, EC 2.7.7.38
  3-deoxy-alpha-D-manno-oct-2-ulosonate + CTP = CMP-3-deoxy-beta-D-manno-octulosonate + diphosphate [RHEA:23448]
  Location: Cytoplasm
  Function: Activates KDO (a required 8-carbon sugar) for incorporation into bacterial lipopolysaccharide in Gram-negative bacteria.
  Evidence for the pathway: by sequence model
